Organism: Mus musculus

Receptors in cell-cell communication lists:
1. Fgfr1 (Fibroblast growth factor receptor 1): listed by Baccin 2020, Cain 2020, CellChatDB v2, CellTalkDB, ConnectomeDB2025, Ding 2016, LIANA mouse consensus, NicheNet v1, OmniPath ligrecextra, Skelly 2018; FGF signalling; secreted signaling; inferred from the human pair; GrowthFactor; secreted ligand; curators' verdict: not expressed; PMID 4393358, 23403721, 16597617, 8663044, 25772309
2. Fgfr2 (Fibroblast growth factor receptor 2): listed by Baccin 2020, Cain 2020, CellChatDB v2, CellTalkDB, ConnectomeDB2025, Ding 2016, LIANA mouse consensus, NicheNet v1, Skelly 2018, Yuzwa 2016; FGF signalling; secreted signaling; inferred from the human pair; GrowthFactor; secreted ligand; curators' verdict: not expressed; PMID 4393358, 16597617, 23403721, 8663044
3. Fgfr4 (Fibroblast growth factor receptor 4): listed by Baccin 2020, Cain 2020, CellChatDB v2, CellTalkDB, ConnectomeDB2025, LIANA mouse consensus, NicheNet v1, Skelly 2018, Yuzwa 2016; FGF signalling; secreted signaling; inferred from the human pair; GrowthFactor; secreted ligand; curators' verdict: not expressed; PMID 4393358, 1385111, 16597617, 8663044
4. Fgfr3 (Fibroblast growth factor receptor 3): listed by Baccin 2020, Cain 2020, CellChatDB v2, CellTalkDB, ConnectomeDB2025, LIANA mouse consensus, NicheNet v1, Skelly 2018; FGF signalling; secreted signaling; inferred from the human pair; predicted; GrowthFactor; secreted ligand; curators' verdict: not expressed; PMID 4393358, 16597617, 8663044
5. Sdc4 (Syndecan-4): listed by Cain 2020, LIANA mouse consensus, OmniPath ligrecextra, Skelly 2018; PMID 32196115
6. A0A0J9YUX1: listed by OmniPath ligrecextra; PMID 8663044, 25772309, 16597617
7. A0A0R4IZY3: listed by OmniPath ligrecextra; stimulation; PMID 1385111, 25772309, 16597617
8. E9QK53: listed by OmniPath ligrecextra; stimulation; PMID 8663044, 25772309, 23331499, 16597617
9. Pik3cb (Phosphatidylinositol 4,5-bisphosphate 3-kinase catalytic subunit beta isoform): listed by NicheNet v1; predicted

Ligand: Fgf6
Protein name: Fibroblast growth factor 6